TBX5 (T-box 5)
Signalling relations curated in SPIKE. Organism: Homo sapiens.

- Upstream: PAX6 activates (+) TBX5 by transcription regulation [Baumer 2002, PMID 12223410]
- Interacts with: NKX2-5 (Y2H) [PMID 17145710]